Text mining of the figure suggests these Homo sapiens genes: RPE, KEAP1, SOD2

Caption: Oxidative stress pathways and RPE dysfunction in AMD. Schematic depicting key sources of oxidative stress (part 1), antioxidant defense mechanisms (including Keap1/Nrf2/ARE pathway) (part 2), and consequences of oxidative damage in the retinal pigment epithelium (RPE) during AMD pathogenesis (part 3). Mitochondrial dysfunction (part 4): lipofuscin accumulation. ROS, reactive oxygen species; PUFA, polyunsaturated fatty acids; RPE, retinal pigment epithelium; BrM, Bruch’s membrane; Nrf2, nuclear factor erythroid 2-related factor 2; Keap1, Kelch-like ECH-associated protein 1; ARE, antioxidant response element; sMaf, small Maf protein; HO-1, heme oxygenase-1; SOD2, superoxide dismutase 2; mtDNA, mitochondrial DNA; ETC, electron transport chain; ATP, adenosine triphosphate; 4-HNE, 4-hydroxynonenal; MDA, malondialdehyde. Upward arrow (↑) indicates enhancement/increase; downward arrow (↓) indicates reduction/decrease
Paper: Age-Related Macular Degeneration: Cellular and Molecular Signaling Mechanisms. Feipeng Jiang, et al. Int J Mol Sci. 2025 Jul;26(13). PMC12249930, F1
Pathway figure: Oxidative stress pathways and RPE dysfunction in AMD
